# beta-Phenylalanoyl-CoA
KEGG compound C16833
Also called: (R)-beta-Phenylalanoyl-CoA; (R)-3-Amino-3-phenylpropanoyl-CoA; (3R)-beta-Phenylalanoyl-CoA; Amino phenylpropanoyl-CoA; (3R)-3-Amino-3-phenylpropanoyl-CoA

Properties
  Formula: C30H45N8O17P3S
  Exact mass: 914.1836
  Mol weight: 914.71

Reactions
  Baccatin III + beta-Phenylalanoyl-CoA <=> 3'-N-Debenzoyl-2'-deoxytaxol + CoA (R08172, EC 2.3.1.320, 2.3.2.-)
  ATP + L-beta-Phenylalanine + CoA <=> AMP + Diphosphate + beta-Phenylalanoyl-CoA (R13496, EC 6.2.1.78)
  [(3R)-beta-Phenylalanyl]adenylate + CoA <=> AMP + beta-Phenylalanoyl-CoA (R13498, EC 6.2.1.78)

Pathways
  Diterpenoid biosynthesis (map00904)
  Biosynthesis of secondary metabolites (map01110)

Cross-references
  PubChem: 96023357
  ChEBI: 83170
  J-GLOBAL: J1.955.862B
